Category: nuclear envelope
Organism: Homo sapiens
Source: LOCATE, location

Members (87):
1. AAAS, AIF1L, AKAP6, AKT1S1, ANLN, ATP2A3, ATP5F1B, BIK, BNIP2, CANX, CTSB, DDX19A, DDX19B, DDX5, DNAAF5, DNAJC30, DNASE1, EFTUD2, EMC2, EMD, FAM156A, FAR1, FYTTD1, GET4, GLE1, HAX1, HNRNPH1, HSD17B12, IFI27, IL4I1, KPNA4, KPNB1, LBR, LMNA, LMNB1, MGST1, MTMR6, MYZAP, NARF, NDC1, NUP153, NUP188, NUP210, NUP35, NUP37, NUP42, NUP62, NUP88, NUP93, NXF1
2. NXF2B, PLPP7, PNKD, POLR2M, PPP4R3B, PREX2, PRICKLE1, PRPH, PSEN2, PSMF1, PTGER3, QARS1, RACGAP1, RACK1, RANBP2, RPL8, RUSC1, SACM1L, SCARA3, SEC13, SFPQ, SHISA5, SIGMAR1, SPCS2, SREBF1, SRPRA, SUMO2, SUN1, SUN2, SYNE2, TMEM43, TMPO, TNPO1, TOR1A, TPO, TRAF3, TTLL5